Protein complexes predicted from mass spectrometry experiments, hu.MAP 3.0, confidence level 3 of 6 (1 is the highest)
Organism: Homo sapiens

Complex 08601.1: CDH4, CTNNA3
Complex 08602.1: ANGEL2, LSM14A, PRMT8
Complex 08603.1: MCRIP1, LSM12
Complex 08604.1: TFAP2A, TFAP2D, TFAP2B, TFAP2C
Complex 08605.1: KDM5A, HDAC1, GSE1, MIDEAS, EMSY, CCDC71, GATAD1, RREB1, PHF21A, PHF21B, PWWP2A, TRERF1, PHF12, DNTTIP1, RERE, SFMBT1, RCOR1, CASP8AP2
Complex 08606.1: GCAT, MICB, EARS2
Complex 08607.1: PHLPP1, USP12, SGO1, WDR20, FERMT2
Complex 08608.1: ETV3, ERF, PPARD, TRIM32, N4BP2L2
Complex 08609.1: KCNN4, TSPAN17, TM2D1
Complex 08610.1: VDAC2, YIF1B, RABL3
Complex 08611.1: TIMP3, CHSY3, CHPF2
Complex 08612.1: DDOST, DAD1, STT3B, LMF2
Complex 08613.1: MB, RGS2, PTPN13
Complex 08614.1: CLK2, NCBP1, SRSF12, LUC7L2
Complex 08615.1: PRPSAP2, PRPS1L1, PRPS1, LIPE
Complex 08616.1: ARHGAP10, SYT5, AFF3, ROR1, SYT2, TRMT10A, GPATCH2
Complex 08617.1: FDXR, PPOX, PDPR
Complex 08618.1: DISC1, AP4E1, AP4S1, AP4B1
Complex 08619.1: GPAT4, MAIP1
Complex 08620.1: CLDN7, NDUFAF6
Complex 08621.1: ATP6V0D1, SERINC2
Complex 08622.1: RING1, PCGF3, BCORL1, BCOR, YAF2, RYBP, KDM2B, RNF2, PCGF6, FBRS, CBX8
Complex 08623.1: AAMP, AEN, INPP5K
Complex 08624.1: PTRHD1, NDUFAF2, DPH5, GSX1
Complex 08625.1: YLPM1, RBM6, ZNF638, RBM12B, PPHLN1, KLF13
Complex 08626.1: ABCC2, CYP26B1
Complex 08627.1: CASC3, PYM1
Complex 08628.1: BCLAF1, THRAP3
Complex 08629.1: PER2, CSNK1D, GAPVD1, ZNF618, DBNDD1
Complex 08630.1: P13236, DCAF15, DMAC2L
Complex 08631.1: AUNIP, BCS1L
Complex 08632.1: GSTCD, FZD10
Complex 08633.1: LRP4, LDLR, GDF10
Complex 08634.1: SLC39A6, GPAT3, SLC39A10
Complex 08635.1: ZKSCAN1, PRKG1
Complex 08636.1: SERPINA5, HGFAC
Complex 08637.1: POR, ENDOU, CYB5R2, FCHSD1, RNF115
Complex 08638.1: PCMT1, DERA
Complex 08639.1: POR, LRRC59, RAB18, SRPRB
Complex 08640.1: TRAF5, HOMER1, HOMER2, HOMER3
